Caption: A CHOP-calcium pathway of ER stress-induced apoptosis in macrophages. A diverse array of ER stress-provoking events, many of which exist in advanced atheromata, trigger the UPR and lead to induction of the downstream effector CHOP. CHOP induces ERO1α, which in turn oxidatively activates IP3R calcium release channels in the ER. IP3R-mediated calcium release begins a pro-apoptotic cascade involving activation of CaMKII by cytosolic calcium and subsequent downstream apoptotic processes, as listed in the figure and as described in the text. In addition, the resulting low level of calcium in the ER lumen likely causes dysfunction of calcium-dependent protein chaperones, which amplifies UPR activation. The central concept is that pro-apoptotic CHOP functions, at least in part, by promoting calcium-induced death as part of a positive feedback cycle (see inset).
Paper: The Impact of Macrophage Insulin Resistance on Advanced Atherosclerotic Plaque Progression. Ira Tabas, et al. Circ Res. ;106(1):58-67. PMC2805467, Figure 1
Pathway figure: A CHOP-calcium pathway of ER stress-induced apoptosis in macrophages
